Organism: Homo sapiens
Source: miRTarBase
Content: experimentally tested microRNA to target interactions; genes are those of the organism named

Weak evidence from HITS-CLIP, PMID 19536157 (21):
- KLK2 (kallikrein related peptidase 2)
- EGLN2 (egl-9 family hypoxia inducible factor 2)
- WNK2 (WNK lysine deficient protein kinase 2)
- XKR7 (XK related 7)
- UBL4A (ubiquitin like 4A)
- WIPF2 (WAS/WASL interacting protein family member 2)
- DEPP1 (DEPP autophagy regulator 1)
- GYG2 (glycogenin 2)
- PARD3B (par-3 family cell polarity regulator beta)
- ELMO1 (engulfment and cell motility 1)
- GMPS (guanosine monophosphate synthase)
- TNFRSF13C (TNF receptor superfamily member 13C)
- ABCD2 (ATP binding cassette subfamily D member 2)
- MTRF1L (mitochondrial translation release factor 1 like)
- TGFBI (transforming growth factor beta induced)
- METTL15 (methyltransferase 15, mitochondrial 12S rRNA N4-cytidine)
- OTOF (otoferlin)
- RAPGEF6 (Rap guanine nucleotide exchange factor 6)
- RNF146 (ring finger protein 146)
- RETSAT (retinol saturase)
- TMPRSS5 (transmembrane serine protease 5)

Weak evidence from HITS-CLIP, PMID 23313552 (6):
H2BC11, NR2F6, PARP2, PTCHD3, SLC2A1, SMC1A

Weak evidence from HITS-CLIP, PMID 23824327 (78):
- AGAP9 (ArfGAP with GTPase domain, ankyrin repeat and PH domain 9)
- ALG9 (ALG9 alpha-1,2-mannosyltransferase)
- AMDHD2 (amidohydrolase domain containing 2)
- ARAP1 (ArfGAP with RhoGAP domain, ankyrin repeat and PH domain 1)
- ARHGAP22 (Rho GTPase activating protein 22)
- B3GALT5 (beta-1,3-galactosyltransferase 5)
- CBS (cystathionine beta-synthase)
- CBX5 (chromobox 5)
- CCDC134 (coiled-coil domain containing 134)
- CCDC9B (coiled-coil domain containing 9B)
- CDC42EP4 (CDC42 effector protein 4)
- CLPB (ClpB family mitochondrial disaggregase)
- CORO2A (coronin 2A)
- COX15 (cytochrome c oxidase assembly factor COX15)
- CTBS (chitobiase)
- CYB561A3 (cytochrome b561 family member A3)
- ENTPD5 (ectonucleoside triphosphate diphosphohydrolase 5)
- EPB41 (erythrocyte membrane protein band 4.1)
- FAIM2 (Fas apoptotic inhibitory molecule 2)
- FZD4 (frizzled class receptor 4)
- GUF1 (GTP binding elongation factor GUF1)
- HOXA9 (homeobox A9)
- IER3IP1 (immediate early response 3 interacting protein 1)
- INKA2 (inka box actin regulator 2)
- KCNC3 (potassium voltage-gated channel subfamily C member 3)
- KCNJ13 (potassium inwardly rectifying channel subfamily J member 13)
- KIAA0930 (KIAA0930)
- LEFTY2 (left-right determination factor 2)
- LRRFIP1 (LRR binding FLII interacting protein 1)
- LRTOMT (leucine rich transmembrane and O-methyltransferase domain containing)
- LZTR1 (leucine zipper like post translational regulator 1)
- MYH9 (myosin heavy chain 9)
- NCKAP5 (NCK associated protein 5)
- NDST3 (N-deacetylase and N-sulfotransferase 3)
- NGDN (neuroguidin)
- NQO2 (N-ribosyldihydronicotinamide:quinone dehydrogenase 2)
- NUDT19 (nudix hydrolase 19)
- NUP155 (nucleoporin 155)
- ORAI2 (ORAI calcium release-activated calcium modulator 2)
- PDCL3 (phosducin like 3)
- PDLIM5 (PDZ and LIM domain 5)
- PGRMC1 (progesterone receptor membrane component 1)
- PHF21B (PHD finger protein 21B)
- PIGP (phosphatidylinositol glycan anchor biosynthesis class P)
- PIKFYVE (phosphoinositide kinase, FYVE-type zinc finger containing)
- PNRC1 (proline rich nuclear receptor coactivator 1)
- PTDSS2 (phosphatidylserine synthase 2)
- RAD51 (RAD51 recombinase)
- RANGAP1 (Ran GTPase activating protein 1)
- RASGRP3 (RAS guanyl releasing protein 3)
- RBM12B (RNA binding motif protein 12B)
- RSF1 (remodeling and spacing factor 1)
- SCD5 (stearoyl-CoA desaturase 5)
- SEMA7A (semaphorin 7A (JohnMiltonHagen blood group))
- SF3A3 (splicing factor 3a subunit 3)
- SIN3A (SIN3 transcription regulator family member A)
- SLC35B1 (solute carrier family 35 member B1)
- SLC6A17 (solute carrier family 6 member 17)
- SNAPC3 (small nuclear RNA activating complex polypeptide 3)
- SNX27 (sorting nexin 27)
- SPRY4 (sprouty RTK signaling antagonist 4)
- SRP19 (signal recognition particle 19)
- STRIP2 (striatin interacting protein 2)
- TCEANC2 (transcription elongation factor A N-terminal and central domain containing 2)
- TESMIN (testis expressed metallothionein like protein)
- TIMM8A (translocase of inner mitochondrial membrane 8A)
- TLCD2 (TLC domain containing 2)
- TNFRSF9 (TNF receptor superfamily member 9)
- TNFSF8 (TNF superfamily member 8)
- UBE2N (ubiquitin conjugating enzyme E2 N)
- UTP4 (UTP4 small subunit processome component)
- WDR73 (WD repeat domain 73)
- ZBTB8A (zinc finger and BTB domain containing 8A)
- ZFP69B (ZFP69 zinc finger protein B)
- ZNF460 (zinc finger protein 460)
- ZNF556 (zinc finger protein 556)
- ZNF579 (zinc finger protein 579)
- ZWINT (ZW10 interacting kinetochore protein)

Weak evidence from HITS-CLIP, PMID 27418678 (1):
SLC25A53

Weak evidence from HITS-CLIP, PMID 28735896 (1):
- APOM (apolipoprotein M)

Weak evidence from PAR-CLIP, PMID 20371350 (8):
- CLDND1 (claudin domain containing 1)
- DDX20 (DEAD-box helicase 20)
- GPR82 (G protein-coupled receptor 82)
- HMGN2 (high mobility group nucleosomal binding domain 2)
- IL36R (interleukin 36 receptor)
- TET3 (tet methylcytosine dioxygenase 3)
- TRMT5 (tRNA methyltransferase 5)
- ZNF578 (zinc finger protein 578)

Weak evidence from PAR-CLIP, PMID 21572407 (6):
ABI2 APOC3 EIF5A PHAF1 PPP1R37 SELENOI

Weak evidence from PAR-CLIP, PMID 22012620 (10):
MLEC, TARS1, PRSS42P, ATF3, KY, GPRIN2, TWNK, ITGB6, PLXNA4, GRIN2B

Weak evidence from PAR-CLIP, PMID 22291592 (2):
KIAA1671, SLC12A7

Weak evidence from PAR-CLIP, PMID 23446348 (6):
- PSD4 (pleckstrin and Sec7 domain containing 4)
- CCDC86 (coiled-coil domain containing 86)
- ZNF704 (zinc finger protein 704)
- SNAP47 (synaptosome associated protein 47)
- NPEPPS (aminopeptidase puromycin sensitive)
- YWHAH (tyrosine 3-monooxygenase/tryptophan 5-monooxygenase activation protein eta)

Weak evidence from PAR-CLIP, PMID 23592263 (6):
- BTG2 (BTG anti-proliferation factor 2)
- GPAT4 (glycerol-3-phosphate acyltransferase 4)
- MRPS27 (mitochondrial ribosomal protein S27)
- SMG1 (SMG1 nonsense mediated mRNA decay associated PI3K related kinase)
- TEAD1 (TEA domain transcription factor 1)
- ZFYVE27 (zinc finger FYVE-type containing 27)

Weak evidence from PAR-CLIP, PMID 26701625 (7):
NFIC NPLOC4 CDKN1A UBALD2 RUSF1 SLC7A5 RGP1

Weak evidence from PAR-CLIP, PMID 27292025 (5):
CCSER2, PHETA1, GLRX3, SLC25A25, SPNS3

microRNA: hsa-miR-4267
